Relations of Homo sapiens SYS1 in Comparative Toxicogenomics Database, through Pathway Commons

SYS1 is affected by N(alpha)-methyl-L-tryptophan [PMID 31054353]; acrolein [PMID 32699268]; alpha-pinene [PMID 32699268]; benzo[a]pyrene [PMID 27901495]; bisphenol A [PMID 25047013, 31601247, 36232920]; carbamazepine [PMID 25979313]; doxorubicin [PMID 29803840]; methotrexate [PMID 24449571]; ozone [PMID 32699268]; sunitinib [PMID 31533062]; urethane [PMID 28818685]; valproic acid [PMID 23179753, 25979313]; volatile organic compound [PMID 32699268].